Pathway figure: Amino acid transporters regulate mTORC1 activity
Paper: Amino Acid Transporters Are a Vital Focal Point in the Control of mTORC1 Signaling and Cancer. Yann Cormerais, et al. Int J Mol Sci. 2021 Jan;22(1):23. PMC7792758, Figure 2

Caption: Amino acid transporters regulate mTORC1 activity. Amino acid transporters promote the uptake of leucine, arginine, glutamine, serine, cystine (CySSCy) and other amino acids. These amino acids are sensed directly to activate mTORC1 or converted to downstream metabolites that will activate mTORC1 or inhibit the production of reactive oxygen species (ROS). α-KG: α-ketoglutarate, SAM: S-adenosylmethionine, TSP: Transsulfuration pathway.
